UMP biosynthesis via salvage pathway in Brucella abortus (strain S19)

Class: Pyrimidine metabolism

Sub-pathway: UMP from uracil
Step 1 of 1: Uracil phosphoribosyltransferase, gene upp (BAbS19_II09550), UniProt B2SC51, EC 2.4.2.9
  UMP + diphosphate = 5-phospho-alpha-D-ribose 1-diphosphate + uracil [RHEA:13017]
  Cofactors: Mg(2+)
  Regulation: Allosterically activated by GTP.
  Function: Catalyzes the conversion of uracil and 5-phospho-alpha-D-ribose 1-diphosphate (PRPP) to UMP and diphosphate.
  Evidence for the pathway: by sequence model
